Microbial metabolism in diverse environments (SABIO-RK pathway) (part 3 of 5)

337. NAD+ + Precorrin 2 <-> NADH + H+ + Sirohydrochlorin
338. NADP+ + 5,10-Methylenetetrahydrofolate <-> H+ + NADPH + 5,10-Methenyltetrahydrofolate
   methylenetetrahydrofolate dehydrogenase (NADP+) (EC 1.5.1.5): Escherichia coli folD (P24186); Leishmania major Q4Q9F9; Photobacterium phosphoreum folD (P51696); Sus scrofa
   methylenetetrahydrofolate dehydrogenase (NAD+) (EC 1.5.1.15): Homo sapiens MTHFD2 (P13995)
   inhibitors (-): 3-Aminopyridine adenine dinucleotide phosphate; Diethyl pyrocarbonate; Folate; NAD+
   cofactors: Mg2+; Phosphate
339. H2O + Glycine + 5,10-Methylenetetrahydrofolate <-> L-Serine + 5,6,7,8-Tetrahydrofolate
   glycine hydroxymethyltransferase (EC 2.1.2.1): Arabidopsis thaliana SHM4 (O23254), SHM2 (Q94C74), SHM3 (Q94JQ3); Bombyx mori 692975 (Q2F5L3); Escherichia coli glyA (P0A825); Geobacillus stearothermophilus glyA (Q7SIB6); Glycine max; Homo sapiens SHMT1 (P34896), SHMT2 (P34897); Macaca radiata; Oryctolagus cuniculus SHMT1 (P07511); Ovis aries SHMT1 (P35623); Plasmodium falciparum SHMT (Q8I566); Plasmodium vivax A5K8L9; Rattus norvegicus Shmt2 (Q5U3Z7), Shmt1 (Q6TXG7); Trypanosoma cruzi V5BBD6; Vigna radiata
   activators (+): L-Lysine; L-Methionine; NADH; Thiamine monophosphate
   inhibitors (-): 5,10-Methenyltetrahydrofolate; 5-Methyltetrahydrofolate; AMP; ATP; Aminopterin; Cycloserine; Dichloromethotrexate; Folate; Glycine; Methotrexate
   cofactors: Pyridoxal phosphate
340. ATP + Coenzyme A + 4-Hydroxybenzoate <-> Diphosphate + AMP + 4-Hydroxybenzoyl-CoA
   4-hydroxybenzoate---CoA ligase (EC 6.2.1.27): Thauera aromatica
341. 4-Hydroxybenzoate <-> CO2 + Phenol
   4-hydroxybenzoate decarboxylase (EC 4.1.1.61): Chlamydophila pneumoniae CPn_0328 (Q9Z8L0)
342. H+ + NADPH + O2 + 4-Hydroxybenzoate <-> H2O + NADP+ + 3,4-Dihydroxybenzoate
343. H+ + NADPH + O2 + 4-Hydroxybenzoate <-> H2O + NADP+ + CO2 + Hydroquinone
344. NAD+ + H2O + Formaldehyde <-> NADH + H+ + Formate
   aldehyde dehydrogenase (NAD+) (EC 1.2.1.3): Equus caballus ALDH2 (P12762); Homo sapiens ALDH1A1 (P00352), ALDH2 (P05091), ALDH9A1 (P49189); Mesocricetus auratus ALDH2 (P81178); Mus musculus; Rattus norvegicus Aldh2 (P11884), Aldh1a1 (P51647)
   aminobutyraldehyde dehydrogenase (EC 1.2.1.19): Escherichia coli patD (P77674)
   aldehyde dehydrogenase [NAD(P)+] (EC 1.2.1.5): Saccharomyces cerevisiae
   inhibitors (-): 7-O-(2,3-Dihydroxypropyl)-daidzein; 7-O-2-(1,3-Dioxanyl)ethyl-daidzein; 7-O-4-Bromobutyl-daidzein; 7-O-4-Bromohexyl-daidzein; 7-O-Allyl-daidzein; 7-O-Ethyl-daidzein; 7-O-omega-Bromopropyl-daidzein; Daidzein-7-O-[omega-carboxydecyl] ether; Daidzin; Deczein; Diethyl maleate; Hepzein; Hexzein; Ononin; Phorone
345. D-Xylulose 5-phosphate + Formaldehyde <-> D-Glyceraldehyde 3-phosphate + Dihydroxyacetone
   transketolase (EC 2.2.1.1): Escherichia coli
346. Reduced glutathione + Formaldehyde <-> S-(Hydroxymethyl)glutathione
   S-(hydroxymethyl)glutathione dehydrogenase (EC 1.1.1.284): Bos taurus ADH5 (Q3ZC42)
347. D-Ribulose 5-phosphate + Formaldehyde <-> 3-Oxohexulose 6-phosphate
348. H2O + 2 Formaldehyde <-> Methanol + Formate
349. Formaldehyde + 5,6,7,8-Tetrahydromethanopterin <-> H2O + 5,10-Methylenetetrahydromethanopterin
   5,6,7,8-tetrahydromethanopterin hydro-lyase (EC 4.2.1.147): Methylobacterium extorquens fae (Q9FA38)
   activators (+): Mg2+
350. D-Ribulose 5-phosphate + Formaldehyde <-> D-Arabino-6-hexulose 3-phosphate
   3-hexulose-6-phosphate synthase (EC 4.1.2.43): Methylococcus capsulatus MCA3043;MCA3049 (Q602L4)
   cofactors: Mg2+
351. ATP + Coenzyme A + Benzoate <-> Diphosphate + AMP + Benzoyl-CoA
   benzoate---CoA ligase (EC 6.2.1.25): Rhodopseudomonas palustris hbaA (Q53005)
   butyrate---CoA ligase (EC 6.2.1.2): Homo sapiens ACSM2B (Q68CK6)
   4-chlorobenzoate---CoA ligase (EC 6.2.1.33): Pseudomonas sp.
   cofactors: Mg2+
352. Benzoate <-> 3-Hydroxybenzoate
353. H+ + NADPH + O2 + Benzoate <-> H2O + NADP+ + 4-Hydroxybenzoate
   benzoate 4-monooxygenase (EC 1.14.14.92): Aspergillus niger bphA (A2QTW5)
354. NAD+ + Pyridoxal <-> NADH + H+ + 4-Pyridoxolactone
355. L-Glutamate + L-Aspartate 4-semialdehyde <-> 2-Oxoglutarate + L-2,4-Diaminobutanoate
   diaminobutyrate---2-oxoglutarate transaminase (EC 2.6.1.76): Pseudomonas aeruginosa pvdH (Q9I168)
356. Phosphate + NADP+ + L-Aspartate 4-semialdehyde <-> H+ + NADPH + 4-Phospho-L-aspartate
   aspartate-semialdehyde dehydrogenase (EC 1.2.1.11): Arabidopsis thaliana; Bacillus subtilis; Escherichia coli asd (P0A9Q9); Haemophilus influenzae asd (P44801); Methanocaldococcus jannaschii; Mycobacterium tuberculosis asd (P9WNX5); Pseudomonas aeruginosa asd (Q51344); Vibrio cholerae asd2 (P23247), asd1 (Q9KQG2)
357. H2O + O-Phospho-L-homoserine <-> Phosphate + L-Threonine
   threonine synthase (EC 4.2.3.1): Arabidopsis thaliana TS1 (Q9S7B5); Beta vulgaris; Escherichia coli thrC (P00934)
   activators (+): 5'-Amino-5'-deoxyadenosine; 5'-Deoxy-5'-(methylthio)adenosine; S-Adenosyl-L-ethionine; S-Adenosyl-L-methionine; Sinefungin
   inhibitors (-): (E)-2-Amino-5-phosphono-3-pentenoic acid; (E)-2-Amino-5-phosphono-4-pentenoic acid; (Z)-2-Amino-5-phosphono-3-pentenoic acid; 2-Amino-3-[(phosphonomethyl)amino]propanoic acid; AMP; Cysteine; L-2,3-Methanohomoserine phosphate; L-2-Amino-3-[(phosphonomethyl)thio]propanoic acid; O-Phospho-4-hydroxy-L-threonine
   cofactors: Pyridoxal phosphate
358. ATP + L-Rhamnulose <-> ADP + L-Rhamnulose 1-phosphate
   rhamnulokinase (EC 2.7.1.5): Escherichia coli
   activators (+): Mg2+
359. NAD+ + L-Rhamnofuranose <-> NADH + H+ + L-Rhamnono-1,4-lactone
360. ATP + Coenzyme A + Phenylacetic acid <-> Diphosphate + AMP + Phenylacetyl-CoA
   phenylacetate---CoA ligase (EC 6.2.1.30): Azoarcus evansii paaK (Q9L9C1)
   butyrate---CoA ligase (EC 6.2.1.2): Homo sapiens ACSM2B (Q68CK6)
   cofactors: Mg2+
361. H2O + O2 + Cyclohexylamine <-> NH3 + H2O2 + Cyclohexanone
362. ATP + Sulfate <-> Diphosphate + Adenylylsulfate
   sulfate adenylyltransferase (EC 2.7.7.4): Escherichia coli cysD (P21156), cysN (P23845); Homo sapiens PAPSS1 (O43252); Penicillium chrysogenum met3 (Q12650); Saccharomyces cerevisiae; Spinacia oleracea
   inhibitors (-): ADP; AMP; Adenosine 3',5'-bisphosphate; Adenosine 5'-monosulfate; Adenosine 5'-phosphoramidate; Chlorate; NAD+; beta-Fluoro-ADP; beta-Methylene adenylylsulfate
   cofactors: Mg2+
363. ADP + Sulfate <-> Phosphate + Adenylylsulfate
364. 1,2,3-Trihydroxybenzene + 1,2,3,5-Tetrahydroxybenzene <-> Phloroglucinol + 1,2,3,5-Tetrahydroxybenzene
365. H+ + NADPH + O2 + 2-Hydroxycyclohexan-1-one <-> H2O + NADP+ + 1-Oxa-2-oxo-3-hydroxycycloheptane
366. H+ + NADPH + O2 + o-Cresol <-> H2O + NADP+ + 2,3-Dihydroxytoluene
367. Succinyl-CoA + Benzylsuccinate <-> Succinate + Benzylsuccinyl-CoA
368. H+ + NADPH + O2 + 3-Cresol <-> H2O + NADP+ + 2,3-Dihydroxytoluene
369. O2 + (S)-4-Hydroxymandelate <-> CO2 + H2O2 + 4-Hydroxybenzaldehyde
370. (S)-4-Hydroxymandelate <-> (R)-4-Hydroxymandelate
371. alpha-Oxo-benzeneacetic acid <-> CO2 + Benzaldehyde
   benzoylformate decarboxylase (EC 4.1.1.7): Pseudomonas putida mdlC (P20906)
   indolepyruvate decarboxylase (EC 4.1.1.74): Enterobacter cloacae ipdC (P23234)
   pyruvate decarboxylase (EC 4.1.1.1): Zymomonas mobilis pdc (P06672)
   inhibitors (-): (R)-Mandelate; (S)-Mandelate; 2-Carboxybenzaldehyde; Phenoxyacetate; Phenylacetic acid; Phthalate; Phthalimide; trans-Cinnamate
372. Methylitaconate <-> Dimethylmaleate
373. 2 Reduced glutathione + Tetrachlorohydroquinone <-> Oxidized glutathione + HCl + 2,3,6-Trichlorohydroquinone
374. NAD+ + H2O + 3-Hydroxybenzaldehyde <-> NADH + H+ + 3-Hydroxybenzoate
   aldehyde dehydrogenase (NAD+) (EC 1.2.1.3): Homo sapiens ALDH2 (P05091)
375. L-Alanine + 2-Oxoglutarate <-> Pyruvate + L-Glutamate
   tyrosine transaminase (EC 2.6.1.5): Trypanosoma cruzi P33447
   alanine transaminase (EC 2.6.1.2): Arabidopsis thaliana DAP (Q93ZN9), GGAT1 (Q9LR30), GGAT2 (Q9S7E9), ALD1 (Q9ZQI7); Escherichia coli alaA (P0A959), alaC (P77434); Hordeum vulgare P52894; Mustela vison; Panicum miliaceum P34106; Pyrococcus furiosus aat (Q9P9M8); Rattus norvegicus Gpt (P25409); Solanum lycopersicum; Sus scrofa GPT (P13191); Trypanosoma cruzi P33447
   aspartate transaminase (EC 2.6.1.1): Methanococcus aeolicus
   activators (+): Pyridoxal phosphate
   inhibitors (-): Aminooxyacetate
   cofactors: Pyridoxal phosphate
376. H2O + 2-Phosphonoacetaldehyde <-> Phosphate + Acetaldehyde
   phosphonoacetaldehyde hydrolase (EC 3.11.1.1): Bacillus cereus phnX (O31156)
   inhibitors (-): Tungstate; Vinyl sulfonate
   cofactors: Mg2+
377. 2-Phosphonoacetaldehyde <-> Phosphonoacetate
378. 3-Chloro-cis,cis-muconate <-> CO2 + HCl + Protoanemonin
   muconate cycloisomerase (EC 5.5.1.1): Pseudomonas putida; Pseudomonas reinekei BVK86_00530 (Q4KPK2)
379. NAD+ + Methanol <-> NADH + H+ + Formaldehyde
   alcohol dehydrogenase (EC 1.1.1.1): Desulfovibrio gigas Q9R593; Equus caballus P00327; Homo sapiens ADH1B (P00325), ADH1C (P00326), ADH1A (P07327); Macaca mulatta ADH1A (P28469); Saimiri sciureus; Sulfolobus solfataricus adh (P39462)
   methanol dehydrogenase (EC 1.1.1.244): Bacillus methanolicus mdh (P31005), act (Q8KP10)
   cofactors: Mg2+; Zn2+
380. Methanol + O2 <-> H2O2 + Formaldehyde
381. H2O + 2-Pyrone-4,6-dicarboxylate <-> 4-Carboxy-2-hydroxyhexa-2,4-dienedioate
382. ATP + L-Glutamate + Coenzyme gamma-F420-2 <-> ADP + Phosphate + Coenzyme alpha-F420-3
   coenzyme gamma-F420-2:alpha-L-glutamate ligase (EC 6.3.2.32): Methanocaldococcus jannaschii cofF (Q58407)
383. L-Glutamate + Methylamine <-> NH3 + N-Methyl-L-glutamate
384. L-Glutamate <-> CO2 + 4-Aminobutanoate
   glutamate decarboxylase (EC 4.1.1.15): Homo sapiens GAD2 (Q05329); Hordeum vulgare; Rattus norvegicus Gad1 (P18088), Gad2 (Q05683); Solanum tuberosum; Sus scrofa
   activators (+): Pyridoxal phosphate
   inhibitors (-): 2-Hydroxyglutarate; 2-Oxoglutarate; 3-Mercaptopropionate; Acetate; Adipate; Butanoate; Dodecanoate; Glutarate; Hexanoate; Indolebutyric acid; Isobutanoate; L-Aspartate; L-Aspartyl-beta-hydroxamate; L-Malate; L-gamma-Glutamyl hydroxamate; Levulinic acid; Octanoate; Oxaloacetate; Pentanoate; Pimelate; Propanoate; Sebacic acid; Suberic acid; Succinate; Thioglycolate; Thiomalate
   cofactors: Pyridoxal phosphate
385. NAD+ + 2 L-Glutamate <-> NADH + H+ + L-Glutamine + 2-Oxoglutarate
   glutamate synthase (NADH) (EC 1.4.1.14): Bacillus subtilis gltB (O34399), gltA (P39812); Saccharomyces cerevisiae GLT1 (Q12680)
386. H2O + L-Glutamate + NADP+ <-> H+ + NADPH + NH3 + 2-Oxoglutarate
   glutamate dehydrogenase (NADP+) (EC 1.4.1.4): Chlamydomonas reinhardtii gdh (Q7XXT3); Escherichia coli gdhA (P00370); Pyrobaculum islandicum Q9Y8I4; Salmonella typhimurium gdhA (P15111)
   glutamate dehydrogenase [NAD(P)+] (EC 1.4.1.3): Pyrococcus furiosus gdhA (P80319); Pyrococcus horikoshii gdhA (P0CL73); Rattus norvegicus Glud1 (P10860); Squalus acanthias; Sulfolobus solfataricus gdhA-2 (P80053); Thermococcus kodakaraensis gdhA (O59650)
   cofactors: Mg2+
387. ATP + L-Glutamate + NH3 <-> ADP + Phosphate + L-Glutamine
   glutamate---ammonia ligase (EC 6.3.1.2): Anabaena azollae glnA (Q9RHZ1); Arabidopsis thaliana GLN1-1 (Q56WN1), GLN1-2 (Q8LCE1), GLN1-4 (Q9FMD9), GLN1-3 (Q9LVI8); Bacillus caldolyticus; Bacillus subtilis glnA (P12425), tnrA (Q45666); Canis familiaris; Escherichia coli glnA (P0A9C5); Homo sapiens GLUL (P15104); Hordeum vulgare P13564, Q06378; Medicago truncatula O04998; Oryza sativa GLN1-2 (P14654), GLN1-1 (P14656); Phaseolus vulgaris P04771; Pseudomonas taetrolens; Ruminococcus albus; Zea mays GLN6 (P38559), GLN5 (P38562)
   glutamate---methylamine ligase (EC 6.3.4.12): Methylovorus mays A9ZPH9
   activators (+): Magnesium chloride; Mg2+; Mn2+; MnCl2
   inhibitors (-): AMP; L-Methionine sulfoximine; Phosphinothricin
   cofactors: Mg2+; Mn2+
388. 2 L-Glutamate + NADP+ <-> H+ + L-Glutamine + NADPH + 2-Oxoglutarate
   glutamate synthase (NADPH) (EC 1.4.1.13): Bacillus subtilis gltB (O34399), gltA (P39812); Escherichia coli gltB (P09831), gltD (P09832)
   inhibitors (-): NAD+
389. L-Glutamate + GTP + Coenzyme F420-0 <-> Phosphate + GDP + Coenzyme F420-1
   coenzyme F420-0:L-glutamate ligase (EC 6.3.2.31): Methanocaldococcus jannaschii cofE (Q58178)
390. L-Glutamate + GTP + Coenzyme F420-1 <-> Phosphate + GDP + Coenzyme gamma-F420-2
   coenzyme F420-1:gamma-L-glutamate ligase (EC 6.3.2.34): Methanocaldococcus jannaschii cofE (Q58178)
391. NAD+ + H2O + L-Glutamate <-> NADH + H+ + NH3 + 2-Oxoglutarate
   glutamate dehydrogenase [NAD(P)+] (EC 1.4.1.3): Bos taurus GLUD1 (P00366); Homo sapiens GLUD1 (P00367), GLUD2 (P49448); Mustela vison; Pyrococcus furiosus gdhA (P80319); Pyrococcus horikoshii gdhA (P0CL73); Rattus norvegicus Glud1 (P10860); Spermophilus richardsonii; Sulfolobus solfataricus gdhA-2 (P80053); Thermococcus kodakaraensis gdhA (O59650)
   glutamate dehydrogenase (EC 1.4.1.2): Bacillus subtilis rocG (P39633); Chlamydomonas reinhardtii gdh (Q7XXT3); Clostridium symbiosum; Dictyostelium discoideum gluD (Q54KB7); Escherichia coli gdhA (P00370); Laccaria bicolor; Mycobacterium smegmatis gdh (A0R1C2), garA (P9WJA9); Pyrobaculum islandicum Q9Y8I4
   glutamate dehydrogenase (NADP+) (EC 1.4.1.4): Salmonella typhimurium gdhA (P15111)
   activators (+): ADP; AMP; KCl; Leucine; NaCl; NaI; Sodium acetate
   inhibitors (-): ATP; Diethylstilbestrol; GTP; GarA; KCl; NaCl; NaI; Palmitoyl-CoA; Potassium nitrate; Sodium acetate; Sulfite
392. LL-2,6-Diaminoheptanedioate <-> meso-2,6-Diaminoheptanedioate
   diaminopimelate epimerase (EC 5.1.1.7): Escherichia coli dapF (P0A6K1); Mycobacterium tuberculosis dapF (P9WP19); Thermotoga maritima dapF (Q9X1L0)
393. Succinate + 2-Hydroxy-2,4-pentadienoate <-> H2O + 2-Hydroxy-6-oxonona-2,4-diene-1,9-dioate
394. NAD+ + Succinate <-> NADH + H+ + Fumarate
   fumarate reductase (NADH) (EC 1.3.1.6): Klebsiella pneumoniae KPK_2907 (B5XRB0)
   cofactors: FAD; Riboflavin-5-phosphate
395. ATP + Coenzyme A + Succinate <-> ADP + Phosphate + Succinyl-CoA
   succinate---CoA ligase (ADP-forming) (EC 6.2.1.5): Columba livia SUCLG1 (Q9YGD2), SUCLA2 (Q9YI37); Escherichia coli; Mycobacterium bovis; Mycobacterium smegmatis; Mycobacterium tuberculosis
396. O2 + Biphenyl-2,3-diol <-> 2-Hydroxy-6-oxo-6-phenylhexa-2,4-dienoate
   biphenyl-2,3-diol 1,2-dioxygenase (EC 1.13.11.39): Burkholderia xenovorans LB400 bphC (P47228)
   3,4-dihydroxy-9,10-secoandrosta-1,3,5(10)-triene-9,17-dione 4,5-dioxygenase (EC 1.13.11.25): Mycobacterium tuberculosis
397. NAD+ + H2O + 4-Sulfobenzaldehyde <-> NADH + H+ + 4-Sulfobenzoate
398. H2O + Chloroacetic acid <-> Glycolate + HCl
399. O2 + 2,3-Dihydroxytoluene <-> 2-Hydroxy-6-keto-2,4-heptadienoate
   catechol 2,3-dioxygenase (EC 1.13.11.2): Pseudomonas stutzeri cdo (Q8KLV4); Rhodococcus sp.
   biphenyl-2,3-diol 1,2-dioxygenase (EC 1.13.11.39): Burkholderia xenovorans LB400 bphC (P47228)
   3-carboxyethylcatechol 2,3-dioxygenase (EC 1.13.11.16): Cupriavidus necator
400. H2O + NADP+ + 2-Methylbenzaldehyde <-> H+ + NADPH + o-Toluate
401. O2 + 3-Vinylcatechol <-> 2-Hydroxy-6-oxoocta-2,4,7-trienoate
402. Oxidized glutathione + Hydroquinone + HCl <-> 2 Reduced glutathione + Chlorohydroquinone
403. NADP+ + HCl + 4-Chlorobenzoyl-CoA <-> H+ + NADPH + 2,4-Dichlorobenzoyl-CoA
404. HCl + trans-2-Chloro-4-carboxymethylenebut-2-en-1,4-olide <-> 2,5-Dichloro-cis,cis-muconate
405. gamma-Pentachlorocyclohexene <-> HCl + 1,3,4,6-Tetrachloro-1,4-cyclohexadiene
406. O2 + 3,6-Dichlorocatechol <-> 2,5-Dichloro-cis,cis-muconate
407. H+ + NADPH + O2 + FAD + Styrene <-> H2O + NADP+ + FADH2 + Styrene oxide
408. NAD+ + (S)-1-Phenylethanol <-> NADH + H+ + Acetophenone
   (S)-1-phenylethanol dehydrogenase (EC 1.1.1.311): Aromatoleum aromaticum EbN1 ped (Q5P5I4)
   L-iditol 2-dehydrogenase (EC 1.1.1.14): Ovis aries SORD (P07846)
409. 2 ATP + 2 H2O + Benzoyl-CoA + Reduced acceptor <-> 2 ADP + 2 Phosphate + Acceptor + S-1,5-Cyclohexadiene-1-carboxylate coenzymeA
   benzoyl-CoA reductase (EC 1.3.7.8): Thauera aromatica
410. O2 + 3-Hydroxybenzoate + Reduced acceptor <-> H2O + 2,3-Dihydroxybenzoate + Acceptor
411. Delta-3,4,5,6-tetrachlorocyclohexene <-> 2 Cl- + 5,6-Dichloro-1,3-cyclohexadiene
412. H2O + Urea-1-carboxylate <-> 2 CO2 + 2 NH3
413. O2 + 2 Deisopropylatrazine <-> 2 Acetaldehyde + 2 Deisopropyldeethylatrazine
414. H2O + Deisopropylatrazine <-> HCl + Deisopropylhydroxyatrazine
415. O2 + 2 Deethylatrazine <-> 2 Acetone + 2 Deisopropyldeethylatrazine
416. Acetaldehyde <-> H2O + Acetylene
417. NAD+ + H2O + Acetaldehyde <-> NADH + H+ + Acetate
   aldehyde dehydrogenase (NAD+) (EC 1.2.1.3): Bos taurus ALDH2 (P20000); Capra hircus; Equus caballus ALDH2 (P12762); Homo sapiens ALDH1A1 (P00352), ALDH2 (P05091), ADH1A (P07327), ALDH9A1 (P49189); Mus musculus; Rattus norvegicus Aldh1a7 (P13601), Aldh1a1 (P51647)
   aldehyde dehydrogenase [NAD(P)+] (EC 1.2.1.5): Homo sapiens ALDH3A1 (P30838); Rattus norvegicus Aldh3a1 (P11883); Saccharomyces cerevisiae
   long-chain-aldehyde dehydrogenase (EC 1.2.1.48): Homo sapiens
   succinate-semialdehyde dehydrogenase (NAD+) (EC 1.2.1.24): Homo sapiens ALDH5A1 (P51649)
   With NAD(+) or NADP(+) as acceptor (EC 1.2.1): Rattus norvegicus Q7M053
   aminobutyraldehyde dehydrogenase (EC 1.2.1.19): Escherichia coli patD (P77674)
   retinal dehydrogenase (EC 1.2.1.36): Homo sapiens ALDH1A1 (P00352)
   L-aminoadipate-semialdehyde dehydrogenase (EC 1.2.1.31): Ctenopharyngodon idella aldh7a1 (P84463)
   enzyme (EC ): Saccharomyces cerevisiae
   fluoroacetaldehyde dehydrogenase (EC 1.2.1.69): Streptomyces cattleya SCAT_0945 (F8JX40)
   L-glutamate gamma-semialdehyde dehydrogenase (EC 1.2.1.88): Homo sapiens
   inhibitors (-): 3-Benzyl-7,8-diacetoxy-2-methylchromone; 3-Phenyl-7-hydroxyflavone; 4'-Isopropylisoflavone; 7-Chloro-4A,5,6,7,8,8A-hexahydro-4-methyl-3-phenylcoumarin; 7-Hydroxy-4-phenylcoumarin; 7-Methyl-4-phenyl-3,4-dihydrocoumarin; ADPribose; Acacetin; Chloral hydrate; Daidzin; Disulfiram; Flavone; Genistein 7-O-beta-D-glucoside; Ononin; Prunetin; S-Methyl-N,N-diethylthiocarbamate sulfoxide; thio-NAD+
418. Pyruvate + Acetaldehyde <-> 4-Hydroxy-2-oxopentanoate
   4-hydroxy-2-oxovalerate aldolase (EC 4.1.3.39): Burkholderia xenovorans bphI (P51015), TTHB247 (Q53WH9); Burkholderia xenovorans LB400 bphI (P51015), bphJ (Q79AF6); Thermus thermophilus TTHB247 (Q53WH9), TTHB246 (Q53WI0), bphJ (Q79AF6)
   4-hydroxy-2-oxoheptanedioate aldolase (EC 4.1.2.52): Escherichia coli hpcH (Q47098)
   Aldehyde-lyases (EC 4.1.2): Escherichia coli hpcH (Q47098)
   4-hydroxy-4-methyl-2-oxoglutarate aldolase (EC 4.1.3.17): Pseudomonas putida Pput_1361 (A5W059)
   inhibitors (-): 2-Oxobutyrate; 2-Oxopentanoate; 4-Methyl-2-oxopentanoate; Glyoxylate; Oxalate; Pyruvate
   cofactors: Ca2+; Co2+; Coenzyme A; Mg2+; Mn2+; NAD+; NADH; NADP+; Ni2+
419. H2O + NADP+ + Acetaldehyde <-> H+ + NADPH + Acetate
   aldehyde dehydrogenase [NAD(P)+] (EC 1.2.1.5): Homo sapiens; Saccharomyces cerevisiae ALD5 (P40047), ALD4 (P46367)
   aldehyde dehydrogenase (NAD+) (EC 1.2.1.3): Equus caballus ALDH2 (P12762)
   aminobutyraldehyde dehydrogenase (EC 1.2.1.19): Escherichia coli patD (P77674)
   aldehyde dehydrogenase (NADP+) (EC 1.2.1.4): Arthrobacter nicotinovorans aldh (Q8GAK7); Escherichia coli aldB (P37685); Rattus norvegicus; Saccharomyces cerevisiae ALD6 (P54115)
   2,5-dioxovalerate dehydrogenase (EC 1.2.1.26): Acinetobacter baylyi ACIAD0131 (Q6FFQ0)
   phenylacetaldehyde dehydrogenase (EC 1.2.1.39): Aromatoleum aromaticum ebA4954 (Q5P171)
   L-glutamate gamma-semialdehyde dehydrogenase (EC 1.2.1.88): Homo sapiens
   activators (+): Mg2+
420. NAD+ + Coenzyme A + Acetaldehyde <-> NADH + H+ + Acetyl-CoA
   acetaldehyde dehydrogenase (acetylating) (EC 1.2.1.10): Burkholderia xenovorans bphI (P51015), TTHB246 (Q53WI0), bphJ (Q79AF6); Burkholderia xenovorans LB400 bphI (P51015), bphJ (Q79AF6); Clostridium beijerinckii; Thermus thermophilus bphI (P51015), TTHB247 (Q53WH9), TTHB246 (Q53WI0)
   butanal dehydrogenase (EC 1.2.1.57): Clostridium acetobutylicum
421. H2O + Hydroxyatrazine <-> Ethylamine + N-Isopropylammelide
   hydroxydechloroatrazine ethylaminohydrolase (EC 3.5.4.43): Pseudomonas sp. atzB (P95442)
422. D-Fructose 1-phosphate <-> Glycerone phosphate + D-Glyceraldehyde
   fructose-bisphosphate aldolase (EC 4.1.2.13): Ceratitis capitata; Drosophila melanogaster; Escherichia coli; Helix pomatia; Homo sapiens ALDOA (P04075), ALDOB (P05062), ALDOC (P09972); Lampetra japonica P53445, P53446; Micrococcus aerogenes; Oryctolagus cuniculus ALDOA (P00883), ALDOB (P79226); Pisum sativum P46256, P46257, Q01516, Q01517; Pyrococcus furiosus fba (P58314); Rattus norvegicus Aldob (P00884), Aldoa (P05065), Aldoc (P09117); Ricinus communis; Spinacia oleracea P16096, P29356; Staphylococcus aureus; Thermococcus kodakaraensis fba (Q8J308); Thermoproteus tenax fba (P58315); Triticum aestivum ald (Q8VWM9); Trypanosoma brucei Tb10.70.1370 (Q38B42); Zea mays P08440
   activators (+): Citrate
   inhibitors (-): ATP
423. O2 + trans-2,3-Dihydroxycinnamate <-> 2-Hydroxy-6-ketononatrienedioate
   3-carboxyethylcatechol 2,3-dioxygenase (EC 1.13.11.16): Cupriavidus necator; Escherichia coli
424. O2 + 3-Chlorocatechol <-> 2-Chloro-cis,cis-muconate
425. 5,6,7,8-Tetrahydro-2-naphthoic acid <-> Decahydro-2-naphthoic acid
426. 5,6,7,8-Tetrahydro-2-naphthoic acid <-> cis-2-Carboxycyclohexyl-acetic acid
427. Succinyl-CoA + Naphthyl-2-methyl-succinic acid <-> Succinate + Naphthyl-2-oxomethyl-succinyl-CoA
428. H2O + N-Cyclopropylammeline <-> NH3 + N-Cyclopropylammelide
429. 2-Maleylacetate <-> 3-Hydroxy-cis,cis-muconate
430. H2O + E-Phenylitaconyl-CoA <-> (Hydroxymethylphenyl)succinyl-CoA
431. H+ + NADPH + Crotonoyl-CoA <-> NADP+ + Butanoyl-CoA
   enoyl-[acyl-carrier-protein] reductase (NADPH, B-specific) (EC 1.3.1.10): Homo sapiens FASN (P49327)
   trans-2-enoyl-CoA reductase (NADPH) (EC 1.3.1.38): Rattus norvegicus
   trans-2-enoyl-CoA reductase (NAD+) (EC 1.3.1.44): Euglena gracilis TER (Q5EU90)
   enoyl-[acyl-carrier-protein] reductase (NADPH) (EC 1.3.1.104): Homo sapiens MECR (Q9BV79)
   inhibitors (-): trans-Hex-2-enoyl-CoA
432. H2O + Crotonoyl-CoA <-> 3-Hydroxybutanoyl-CoA
   3-hydroxyoctanoyl-[acyl-carrier-protein] dehydratase (EC 4.2.1.59): Homo sapiens FASN (P49327)
   enoyl-CoA hydratase (EC 4.2.1.17): Bos taurus ECHS1 (Q58DM8); Homo sapiens ECHS1 (P30084), CDYL (Q9Y232); Mycobacterium tuberculosis htdZ (P9WNP3)
   crotonobetainyl-CoA hydratase (EC 4.2.1.149): Escherichia coli caiD (P31551)
   short-chain-enoyl-CoA hydratase (EC 4.2.1.150): Clostridium acetobutylicum crt (P52046)
433. 16 ATP + 8 H+ + 16 H2O + 8 Reduced ferredoxin + Nitrogen <-> 16 ADP + 16 Phosphate + 2 NH3 + 8 Oxidized ferredoxin + Hydrogen
434. O2 + 4-Hydroxyphenacyl alcohol <-> Formate + 4-Hydroxybenzoate
435. O2 + 2,3-Dihydroxy-4'-chlorobiphenyl <-> 2-Hydroxy-6-oxo-6-(4'-chlorophenyl)-hexa-2,4-dienoate
436. Glycerone phosphate <-> Phosphate + Methylglyoxal
   methylglyoxal synthase (EC 4.2.3.3): Escherichia coli mgsA (P0A731)
   activators (+): 2-Phosphoglycolate
   inhibitors (-): 2-Phosphoglycolate; Diphosphate; Phosphoglycolohydroxamate
437. D-Glyceraldehyde 3-phosphate + Sedoheptulose 7-phosphate <-> D-Ribose 5-phosphate + D-Xylulose 5-phosphate
   transketolase (EC 2.2.1.1): Homo sapiens TKT (P29401); Rhodobacter sphaeroides; Saccharomyces cerevisiae TKL1 (P23254), TKL2 (P33315)
   (EC -): Zea mays
   cofactors: Thiamine diphosphate
438. NAD+ + H2O + 1-Naphthaldehyde <-> NADH + H+ + 1-Naphthoic acid
439. O2 + 1,2-Dihydroxy-8-carboxynaphthalene <-> 2-Carboxy-2-hydroxy-8-carboxychromene
440. O2 + Benzene-1,2,4-triol <-> 3-Hydroxy-cis,cis-muconate
441. O2 + Benzene-1,2,4-triol <-> 2-Maleylacetate
   hydroxyquinol 1,2-dioxygenase (EC 1.13.11.37): Nocardioides simplex chqB (Q5PXQ6)
   inhibitors (-): 3,4-Dihydroxybenzaldehyde; 4-Nitrocatechol; Chlorohydroquinone
   cofactors: Fe3+
442. O2 + Naphthalene-1,2-diol <-> 2-Hydroxychromene-2-carboxylate
   1,2-dihydroxynaphthalene dioxygenase (EC 1.13.11.56): Sphingobium xenophagum nsaC (P74836)
443. L-Aspartate + 2-Oxoglutarate <-> L-Glutamate + Oxaloacetate
   aspartate transaminase (EC 2.6.1.1): Arabidopsis thaliana ASP5 (P46248), ASP1 (P46643), ASP3 (P46644), ASP2 (P46645), PAT (Q9SIE1); Avena sativa; Bacillus brevis; Bacillus sp. P23034; Escherichia coli aspC (P00509); Homo sapiens GOT1 (P17174); Lupinus albus; Megathyrsus maximus; Methanococcus aeolicus; Mustela vison; Panicum miliaceum pcAAT2 (Q42391), Q42425, pmAAT1 (Q43057), pmAAT3 (Q43305); Petunia hybrida PPA-AT (E9L7A5); Pinus pinaster AAT (Q5F4K8); Rattus norvegicus Got2 (P00507), Got1 (P13221); Rattus rattus Got2 (P00507), Got1 (P13221); Rhizobium meliloti aatB (Q06191); Sus scrofa; Thermus thermophilus aspC (Q56232)
   tyrosine transaminase (EC 2.6.1.5): Trypanosoma cruzi P33447
   aromatic-amino-acid transaminase (EC 2.6.1.57): Bacillus brevis
   branched-chain-amino-acid transaminase (EC 2.6.1.42): Bacillus brevis
   4-aminobutyrate transaminase (EC 2.6.1.19): Escherichia coli gabT (P22256), puuE (P50457)
   2-aminoadipate transaminase (EC 2.6.1.39): Thermus thermophilus lysN (Q72LL6)
   activators (+): L-Glutamine; cis-Aconitate; trans-Aconitate
   inhibitors (-): Fumarate; Glutarate; Isocitrate; L-2-Amino-5-methoxy-5-oxopentanoic acid; L-Cysteate; L-Glutamine; Malate; Maleate; Succinate; trans-Aconitate
   cofactors: Pyridoxal phosphate
444. ATP + L-Aspartate <-> ADP + 4-Phospho-L-aspartate
   aspartate kinase (EC 2.7.2.4): Arabidopsis thaliana AK2 (O23653), AKHSDH2 (O81852), AK1 (Q9LYU8), AK3 (Q9S702), AKHSDH1 (Q9SA18); Daucus carota P37142; Escherichia coli thrA (P00561), lysC (P08660); Pseudomonas stutzeri ask (A4VFY3), lysC (A4VJB4); Saccharomyces cerevisiae HOM3 (P10869); Streptococcus mutans; Thermus thermophilus ask (P61489)
   activators (+): Alanine; Cysteine; Isoleucine; Leucine; Serine; Valine
   inhibitors (-): KCl; L-Lysine; L-Threonine; Leucine; Lysine; NaCl; S-Adenosyl-L-methionine; Threonine
445. O2 + 3,4,6-Trichlorocatechol <-> 2,3,5-Trichloro-cis,cis-muconate
446. Pyruvate + NAD+ + Coenzyme A <-> NADH + H+ + CO2 + Acetyl-CoA
   dihydrolipoyl dehydrogenase (EC 1.2.4.2 2.3.1.61 1.8.1.4): Azotobacter vinelandii P18925, sucA (P20707), sucB (P20708)
   dihydrolipoyl dehydrogenase (EC 1.2.4.1 2.3.1.12 1.8.1.4): Bos taurus DLD (F1N206); Corynebacterium glutamicum; Enterococcus faecalis lpdA (Q835M1), aceF (Q835M2), pdhB (Q835M3), pdhA (Q835M4); Escherichia coli aceF (P06959), lpdA (P0A9P0), aceE (P0AFG8); Homo sapiens; Lactococcus lactis subsp. lactis; Mycobacterium tuberculosis lpdC (P9WHH9), dlaT (P9WIS7), aceE (P9WIS9); Solanum tuberosum; Sus scrofa DLD (P09623), PDHA1 (P29804)
   pyruvate dehydrogenase (acetyl-transferring) (EC 1.2.4.1): Escherichia coli aceE (P0AFG8); Homo sapiens PDHA1 (P08559), PDHB (P11177); Mycobacterium bovis; Mycobacterium smegmatis; Mycobacterium tuberculosis; Pisum sativum P52902, P52904; Scheffersomyces stipitis; Solanum tuberosum P52903, P81419
   dihydrolipoyllysine-residue (2-methylpropanoyl)transferase (EC 1.2.4.4 2.3.1.168): Bos taurus BCKDHA (P11178), DBT (P11181), BCKDHB (P21839); Oryctolagus cuniculus
   dihydrolipoyl dehydrogenase (EC 1.2.4.4 2.3.1.168 1.8.1.4): Homo sapiens; Rattus norvegicus Bckdha (P11960), Bckdhb (P35738), Dld (Q6P6R2), Dbt (Q99PU6)
   inhibitors (-): 3-Methyl-2-oxopentanoate; Thiamine 2-thiazolone diphosphate; Thiamine 2-thiothiazolone diphosphate; alpha-Ketovaline
   cofactors: Ca2+; Mg2+; Thiamine diphosphate
447. Pyruvate + Succinate semialdehyde <-> 2,4-Dihydroxyhept-2-enedioate
448. Pyruvate + ATP + Phosphate <-> Phosphoenolpyruvate + Diphosphate + AMP
   pyruvate, phosphate dikinase (EC 2.7.9.1): Arabidopsis thaliana PPDK (O23404); Clostridium symbiosum ppdK (P22983); Entamoeba histolytica PPDK (P37213); Flaveria bidentis Q39735; Flaveria brownii PPDK (Q39734); Miscanthus x giganteus C4ppdk1 (Q7XJK1); Saccharum hybrid; Triticum aestivum Q7XYB5; Zea mays PPDK1 (P11155)
   activators (+): K+; Mg2+; NH4+
   cofactors: Mg2+; NH4+
449. Pyruvate + ATP + H2O <-> Phosphoenolpyruvate + Phosphate + AMP
   pyruvate kinase (EC 2.7.1.40): Oncorhynchus mykiss PK (Q98TA0)
   pyruvate, water dikinase (EC 2.7.9.2): Escherichia coli ppsA (P23538); Pyrococcus furiosus ppsA (P42850)
   cofactors: Mg2+; Mn2+
450. Pyruvate + ATP <-> Phosphoenolpyruvate + ADP
   pyruvate kinase (EC 2.7.1.40): Amycolatopsis methanolica A0A076MW80; Arabidopsis thaliana PKP3 (Q93Z53), PKP2 (Q9FLW9), PKP1 (Q9LIK0); Bos taurus PKM (B3IVN4), PKLR (Q1JPG7); Brassica napus; Canis familiaris; Chlamydia trachomatis pyk (B0B7Q0); Columba livia; Coprinopsis lagopus; Corynebacterium glutamicum pyk (Q46078); Cupriavidus necator; Escherichia coli pykF (P0AD61); Homo sapiens PKM (P14618), PKLR (P30613); Lactococcus lactis subsp. cremoris pyk (A2RKA3); Lactococcus lactis subsp. lactis pyk (Q07637); Mucor rouxii; Mus musculus Pkm (P52480), Pklr (P53657); Mustela vison; Oryctolagus cuniculus PKM (P11974); Plasmodium falciparum; Rattus norvegicus Pklr (B1WBN9), Pkm (P11980), Pklr (P12928); Ricinus communis Q43117; Saccharomyces cerevisiae CDC19 (P00549), PCK1 (P10963), PYK2 (P52489); Saccharomyces pastorianus; Schistosoma mansoni; Spinacia oleracea; Streptococcus mutans; Streptococcus sanguis; Synechococcus elongatus; Toxoplasma gondii; Trachemys scripta; Trichomonas vaginalis TVAG_015950 (A2DP65), TVAG_373720 (A2FQR3); Trypanosoma brucei PYK1 (P30615), PYK2 (P30616); Trypanosoma cruzi; Ustilago maydis UMAG_00157 (A0A0D1E735); Zapus hudsonius; Zymomonas mobilis ZMO0152 (Q5NR78)
   activators (+): 2,3-Bisphosphoglycerate; 2-(2-Cyanoethenyl)-3-(1-pyrrolyl)-4,6-dimethylthieno[2,3-b]pyridine; 2-Deoxy-D-glucose 6-phosphate; 2-Deoxy-D-ribose 5-phosphate; 2-Hydroxy-5-(pyrimidine-4-yl)-6-[4-(trifluoromethyl)phenyl]-3-pyridinecarbonitrile; 5-Phospho-alpha-D-ribose 1-diphosphate; 6-Phosphogluconate; AMP; Aspartate; Citrate; Co2+; D-Arabinose 5-phosphate; D-Erythrose 4-phosphate; D-Fructose 1,6-bisphosphate; D-Fructose 6-phosphate; D-Galactose 6-phosphate; D-Glucosamine 6-phosphate; D-Glucose 6-phosphate; D-Mannose 6-phosphate; D-Ribose 1,5-bisphosphate; D-Ribose 5-phosphate; D-Ribulose 5-phosphate; D-Sedoheptulose 1,7-bisphosphate; D-Sedoheptulose 7-phosphate; D-Tagatose 1,6-bisphosphate; D-Tagatose 6-phosphate; D-Xylulose 5-phosphate; FDP; Fructose 1,6-bisphosphate; Fructose 1-phosphate; Fructose 2,6-bisphosphate; Fructose 6-phosphate; Glucose 1,6-bisphosphate; Glucose 1-phosphate; Glucose 6-phosphate; Glyceraldehyde 3-phosphate; Glycerate 3-phosphate; Glycerone phosphate; L-Aspartate; Mg2+; Mn2+; Phosphate; Ribose 5-phosphate; Ribulose 1,5-bisphosphate; alpha-Glycerol phosphate
   inhibitors (-): (E)-3-Cyanophosphoenolpyruvate; (E)-Phosphoenol-2-ketobutyrate; (Z)-Phosphoenol-2-ketobutyrate; 1-Hydroxycyclopropane carboxylic acid; 2,3-Bisphosphoglycerate; 2-Oxoglutarate; 2-Phospho-D-glycerate; 2-Phosphoglycolate; 3'-Isopropyl-3,5-diiodo-L-thyronine; 3,3'5-Triiodothyropropionic acid; AMP; Alanine; Ba2+; Ca2+; Chloroquine; Citrate; CrATP; Cu2+; D-Phospholactate; Diphosphate; Fructose 1,6-bisphosphate; GTP; Glutamate; Glycerate 3-phosphate; Hycanthone; Isocitrate; L-Alanine; L-Glutamate; L-Phenylalanine; L-Phospholactate; L-Thyroxine; Malate; Maleate; Mg2+; NaCl; Ni2+; Oxalate; Phenethylbiguanide; Phenylalanine; Phosphate; Potassium sulfate; Quercetin; Rutin; Triiodothyronine; Tromethamine; Zn2+
   cofactors: Co2+; Fructose 1,6-bisphosphate; Glucose 6-phosphate; K+; Mg2+; Mn2+; NH4+
451. NADH + H+ + O2 + 3-Hydroxy-2-methylpyridine-5-carboxylate <-> NAD+ + 2-(Acetamidomethylene)succinate
   3-hydroxy-2-methylpyridinecarboxylate dioxygenase (EC 1.14.13.242): Pseudomonas sp. O08453
   activators (+): 8-CN-FAD; 8-Cl-FAD; 8-NH2-FAD; 8-OCH3-FAD; FAD
452. 2-Oxoglutarate + 5-Aminopentanoate <-> L-Glutamate + 5-Oxopentanoate
453. Glyoxylate + Propanoyl-CoA <-> L-erythro-3-Methylmalyl-CoA
   malyl-CoA lyase (EC 4.1.3.24): Haloarcula marismortui aceB (Q5V0X0), citE1 (Q5V463); Rhodobacter sphaeroides mcl1 (Q3J5L6)
   cofactors: Mg2+
454. NADP+ + Propanoyl-CoA <-> H+ + NADPH + Acryloyl-CoA
   acrylyl-CoA reductase (NADPH) (EC 1.3.1.84): Sulfolobus tokodaii STK_04800 (Q975C8)
455. Phosphate + Oxaloacetate <-> Phosphoenolpyruvate + H2O + CO2
   phosphoenolpyruvate carboxylase (EC 4.1.1.31): Acholeplasma laidlawii; Arabidopsis thaliana PPC1 (Q9MAH0); Brassica napus C7DY59; Cucumis sativus; Escherichia coli ppc (P00864); Flaveria pringlei PPCA1 (Q01647); Flaveria trinervia PPCA (P30694), PPCC (Q9FV65), PPCB (Q9FV66); Methanothermobacter thermautotrophicus ppcA (O27026); Methanothermus sociabilis; Ricinus communis; Sorghum bicolor P15804, PEPC (P29195); Triticum aestivum; Zea mays PEP1 (P04711), PEP4 (P51059), Ppc1C (Q9SAZ6)
   activators (+): Acetyl-CoA; D-Glucose 6-phosphate; Fructose 6-phosphate; Glucose 6-phosphate; Glycerol 3-phosphate; Glycine; Mg2+
   inhibitors (-): 1-Hydroxycyclopropane carboxylic acid; Aspartate; Glutamate; Isocitrate; L-Aspartate; L-Glutamate; L-Malate; L-Phospholactate; Malate; Quercetin; Rutin; Succinate
   cofactors: Mg2+; Mn2+
456. GTP + Oxaloacetate <-> Phosphoenolpyruvate + CO2 + GDP
   phosphoenolpyruvate carboxykinase (GTP) (EC 4.1.1.32): Ascaris suum PEPCK (Q05893); Cavia porcellus; Gallus gallus PCK2 (P21642); Homo sapiens PCK1 (P35558); Mustela vison; Mycobacterium smegmatis pckG (Q9AGJ6); Rana catesbeiana; Rattus norvegicus Pck1 (P07379); Squalus acanthias; Sus scrofa
   phosphoenolpyruvate carboxykinase (ATP) (EC 4.1.1.49): Saccharomyces cerevisiae PCK1 (P10963)
   activators (+): 1,4-Dithiothreitol; Co2+; Fe2+; Mn2+; Urea; Zn2+
   inhibitors (-): Inosine-1-oxide 5'-diphosphate; K+; Na+
   cofactors: Co2+; Mg2+; Mn2+
457. ATP + Oxaloacetate <-> Phosphoenolpyruvate + ADP + CO2
   phosphoenolpyruvate carboxykinase (ATP) (EC 4.1.1.49): Anaerobiospirillum succiniciproducens pckA (O09460); Escherichia coli pckA (P22259); Saccharomyces cerevisiae PCK1 (P10963); Trypanosoma cruzi PEPCK (P51058)
   activators (+): Ca2+
   inhibitors (-): 3-Mercaptopicolinic acid
   cofactors: Mg2+; Mn2+
458. NADH + H+ + O2 + 2,6-Dihydroxypyridine <-> NAD+ + H2O + 2,3,6-Trihydroxypyridine
   2,6-dihydroxypyridine 3-monooxygenase (EC 1.14.13.10): Arthrobacter nicotinovorans dhpH (Q93NG3)
   cofactors: FAD
459. 3-Oxopropanoate <-> CO2 + Acetaldehyde
460. H+ + NADPH + 3-Oxopropanoate <-> NADP+ + 3-Hydroxypropanoate
   alcohol dehydrogenase (NADP+) (EC 1.1.1.2): Sus scrofa
   Succinic semialdehyde reductase (EC 1.1.1.n11): Metallosphaera sedula
461. NADP+ + Coenzyme A + 3-Oxopropanoate <-> H+ + NADPH + Malonyl-CoA
462. Reduced ferredoxin + 6-Hydroxynicotinate <-> Oxidized ferredoxin + 1,4,5,6-Tetrahydro-6-oxonicotinate
463. Oxalosuccinate <-> CO2 + 2-Oxoglutarate
   isocitrate dehydrogenase (NADP+) (EC 1.1.1.42): Escherichia coli icd (P08200)
464. 2-Oxoglutarate + 4-Aminobutanoate <-> L-Glutamate + Succinate semialdehyde
   4-aminobutyrate transaminase (EC 2.6.1.19): Escherichia coli gabT (P22256), puuE (P50457); Homo sapiens ABAT (P80404); Mus musculus; Rattus norvegicus Abat (P50554); Sus scrofa ABAT (P80147)
   inhibitors (-): Aminooxyacetate; Glutarate; Maleate; Succinate